FBXW7 Mutants and NOTCH1 in Cancer

Organism: Homo sapiens
Source: Reactome R-HSA-2644605

Parent pathway: Signaling by NOTCH1 in Cancer
Contains the pathways:
- Loss of Function of FBXW7 in Cancer and NOTCH1 Signaling

FBXW7 (FBW7) is a component of the SCF (SKP1, CUL1, and F-box protein) ubiquitin ligase complex SCF-FBW7 which is involved in the degradation of NOTCH1 (Oberg et al. 2001, Wu et al. 2001, Fryer et al. 2004). Loss of function mutations in FBXW7 are frequently found in T-cell acute lymphoblastic leukemia (Akhoondi et al. 2007, Thompson et al. 2007, O'Neil et al. 2007) and are mutually exclusive with NOTCH1 PEST domain mutations (Thompson et al. 2007, O'Neil et al. 2007).
PMID: 17909001, 15546612, 17646409, 11585921, 17646408, 11461910

Members (sub-pathways included) (5): CUL1, FBXW7, NOTCH1, RBX1, SKP1